Tigecycline Action Pathway (SMP0000712, PW000689)

Organism: Homo sapiens
Category: Metabolite Pathway / Drug Action

Summary
Tigecycline is a glycylcycline, a class of antibiotics derived from tetracycline. Tigecycline has broad spectrum antibacterial abilities and is not susceptible to traditional tetracycline resistance mechanisms such as ribosomal protection and efflux by tetracycline-specific pumps. Tigecycline inhibits bacterial protein synthesis by binding to the A site of the 16s rRNA on the 30S ribosomal subunit. By binding to the A site, tigecycline prevents tRNA from docking onto the 16S rRNA with it’s codon ultimately halting the addition of amino acids to elongate peptide chains used in protein structures.

Steps
1. Adenosine triphosphate => Adenosine monophosphate + Pyrophosphate

Regulation
Inhibition (-): Tigecycline inhibits Bacterial Ribosome; Tigecycline [Cytoplasm]; Bacterial Ribosome (rplS) [Cytoplasm]

Linked pathways
Tigecycline inhibits Bacterial Ribosome

Proteins
Bacterial Ribosome (rplS, P0A7K6)

Metabolites
Adenosine monophosphate; Adenosine triphosphate; Pyrophosphate; Tigecycline

References
PMID 22094260, PMID 16723578, PMID 14985271